Relations of Homo sapiens LINC01979 in Comparative Toxicogenomics Database, through Pathway Commons

LINC01979 is affected by acrylamide [PMID 32763439].